AFMID (Homo sapiens): relations recorded in Comparative Toxicogenomics Database
This database curates links between chemicals and genes. Its gene-to-gene pairs are inferred by rule, often only because both genes are linked to the same chemical, so the cited papers may not show a direct effect.

AFMID is affected by 2-methylcholine [PMID 21179406]; CGP 52608 [PMID 28238834]; Licochalcone B [PMID 33647349]; N(alpha)-methyl-L-tryptophan [PMID 31054353]; N-Nitrosopyrrolidine [PMID 32234424]; all-trans-retinoic acid [PMID 33167477]; aristolochic acid A [PMID 33212167]; benzo[a]pyrene [PMID 19770486, 22228805, 32234424]; bisphenol A [PMID 21786754, 30903817]; butanal [PMID 26079696]; cyclosporin A [PMID 19770486, 25562108]; doxorubicin [PMID 29803840]; gallic acid [PMID 34408198]; leflunomide [PMID 28988120]; paracetamol [PMID 29067470, 29246445]; silicon dioxide [PMID 25895662]; sodium arsenite [PMID 29301061, 33939924]; sunitinib [PMID 31533062]; valproic acid [PMID 29154799].
AFMID is in a complex with CAPRIN1; RORA.